A compound

[Properties]
- Formula: C15H14O2
- Exact mass: 226.0994
- Mol weight: 226.27

[Reactions]
- this compound + 2 NADP+ <=> Anthocyanidin with a 3-hydroxy group + 2 NADPH + H+ (R11427, EC 1.3.1.112)

This compound is (2S,3S)-Flavan-3-ol.
KEGG compound C21380

[Comment]
- Generic compound in reaction hierarchy

[Cross-references]
- PubChem: 319902610
- ChEBI: 182420
